# IscR regulon

Organism: Geobacter uraniumreducens Rf4
Source: RegPrecise 3
Regulator type: Transcription factor
Regulation mode: activator (repressor)
Size: 3 genes in 1 operons
Method: comparative genomics reconstruction; positions are relative to the first gene's start codon

Regulated operons:
- cysE-iscR-iscS. Site: ATAATTGACTAAAATAGTAAGGTAT at -75 (score 7.1). Genes: cysE (Gura_1495): Serine acetyltransferase (EC 2.3.1.30); iscR (Gura_1494): Iron-sulfur cluster regulator IscR; iscS (Gura_1493): Cysteine desulfurase (EC 2.8.1.7), IscS subfamily.

Biological process: Iron-sulfur cluster biogenesis
Effector: Iron-sulfur cluster redox state
Regulator family: Rrf2
Regulator locus tag: Gura_1494
Regulog: IscR - Desulfuromonadales
